Slc25a13: innate immunity interactions
Curated in InnateDB. Organism: Mus musculus.

- Eed interacts with Slc25a13 (physical association). coimmunoprecipitation, stem cell, embryo, PMID 24457600; affinity chromatography technology, PMID 24457600